MNXR156782: Exchange of GluMetHis

Reaction: Glutamyl-Methioninyl-Histidine (MNXM744719) [side 1] = Glutamyl-Methioninyl-Histidine (MNXM744719) [side 2]
Mass and charge balanced. Transport between compartments.
Compounds:
- Glutamyl-Methioninyl-Histidine (MNXM744719; biggM:glumethis), C16H24N5O6S, charge -1, SMILES CSCCC(NC(=O)[C@H](N)CCC(=O)[O-])C(=O)N[C@H](CC1=CNC=N1)C(=O)O

The same reaction in each source database:
- BiGG EX_glumethis_e (Exchange of GluMetHis): Glutamyl-Methioninyl-Histidine [model boundary] = Glutamyl-Methioninyl-Histidine [extracellular]
